MNXR116128: phosphatidate phosphatase

Reaction: a phosphatidate (MNXM1107831) + H2O (WATER) = a 1,2-diacyl-sn-glycerol (MNXM738562) + phosphate (MNXM9)
Mass and charge balanced.
Compounds:
- a phosphatidate (MNXM1107831; metacycM:L-PHOSPHATIDATE), C5H5O8P*2, charge -2, SMILES [*]C(=O)OC[C@H](COP(=O)([O-])[O-])OC([*])=O
- H2O (WATER; mnx:WATER), H2O, charge 0, SMILES [H]O[H]
- a 1,2-diacyl-sn-glycerol (MNXM738562; metacycM:DIACYLGLYCEROL), C5H6O5*2, charge 0, SMILES [*]C(=O)OC[C@H](CO)OC([*])=O
- phosphate (MNXM9; chebi:43474), HO4P, charge -2, SMILES [H]OP(=O)([O-])[O-]
EC numbers: 3.1.3.4 (phosphatidate phosphatase)

The same reaction in each source database:
- MetaCyc PHOSPHATIDATE-PHOSPHATASE-RXN: a phosphatidate + H2O => a 1,2-diacyl-sn-glycerol + phosphate
